MNXR129351: 2-oxoaldehyde dehydrogenase (NADP(+))

Reaction: glyoxal (MNXM11726) + NADP(+) (MNXM5) + H2O (WATER) = 2 H(+) (MNXM1) + glyoxylate (MNXM69) + NADPH (MNXM738702)
Mass and charge balanced.
Compounds:
- glyoxal (MNXM11726; chebi:34779), C2H2O2, charge 0, SMILES O=CC=O
- NADP(+) (MNXM5; chebi:58349), C21H25N7O17P3, charge -3, SMILES NC(=O)C1=CC=C[N+]([C@@H]2O[C@H](COP(=O)([O-])OP(=O)([O-])OC[C@H]3O[C@@H](N4C=NC5=C4N=CN=C5N)[C@H](OP(=O)([O-])[O-])[C@@H]3O)[C@@H](O)[C@H]2O)=C1
- H2O (WATER; mnx:WATER), H2O, charge 0, SMILES [H]O[H]
- H(+) (MNXM1; mnx:PROTON), H, charge 1, SMILES [H+]
- glyoxylate (MNXM69; chebi:36655), C2HO3, charge -1, SMILES O=CC(=O)[O-]
- NADPH (MNXM738702; chebi:57783), C21H26N7O17P3, charge -4, SMILES NC(=O)C1=CN([C@@H]2O[C@H](COP(=O)([O-])OP(=O)([O-])OC[C@H]3O[C@@H](N4C=NC5=C4N=CN=C5N)[C@H](OP(=O)([O-])[O-])[C@@H]3O)[C@@H](O)[C@H]2O)C=CC1
EC numbers: 1.2.1.49 (2-oxoaldehyde dehydrogenase (NADP(+)))

The same reaction in each source database:
- SABIO-RK 10005: H2O + NADP+ + Glyoxal = H+ + NADPH + Glyoxylate
